Ligand: TUG-1375
Type: synthetic organic

Targets:
1. FFA2 receptor [FFAR2] (agonist, selective; pEC50 6.1; human; PMID 30247908)
2. FFA2 receptor [FFAR2] (agonist; pKi 6.7; human; PMID 30247908)
3. FFA2 receptor [Ffar2] (agonist; pEC50 6.4; mouse; PMID 30247908)
4. FFA2 receptor [FFAR2] (agonist, selective; pEC50 7.1; human; PMID 30247908)